Organism: Homo sapiens

Receptors in cell-cell communication lists:
1. CD93 (Complement component C1q receptor): listed by Baccin 2019 (via LIANA), CellTalkDB, Cellinker (via LIANA), EMBRACE (via LIANA), LIANA consensus, LRdb, NicheNet v2, OmniPath ligrecextra, Ramilowski 2015, connectomeDB2020, iTALK; secreted ligand; literature supported; PMID 1377218
2. ITGA1 (Integrin alpha-1): listed by CellTalkDB, ConnectomeDB2025, EMBRACE (via LIANA), LRdb, NicheNet v1, NicheNet v2, OmniPath ligrecextra, Ramilowski 2015, Raredon 2019, connectomeDB2020, iTALK; secreted ligand; literature supported; stimulation; Collagens; PMID 8223488
3. ITGB1 (Integrin beta-1): listed by CellTalkDB, ConnectomeDB2025, EMBRACE (via LIANA), LRdb, NicheNet v1, NicheNet v2, OmniPath ligrecextra, Ramilowski 2015, Raredon 2019, connectomeDB2020, iTALK; secreted ligand; literature supported; stimulation; Collagens; PMID 8223488, 10381815
4. ITGB8 (Integrin beta-8): listed by CellTalkDB, ConnectomeDB2025, EMBRACE (via LIANA), LRdb, NicheNet v1, NicheNet v2, OmniPath ligrecextra, Ramilowski 2015, Raredon 2019, connectomeDB2020, iTALK; secreted ligand; inferred from the human pair; literature supported; stimulation; Collagens; PMID 7542940
5. ITGA2 (Integrin alpha-2): listed by CellTalkDB, ConnectomeDB2025, EMBRACE (via LIANA), LRdb, NicheNet v2, OmniPath ligrecextra, Ramilowski 2015, iTALK; putative; stimulation; PMID 10381815, 33026975, 10617582, 15647274, 23922814
6. ITGAV (Integrin alpha-V): listed by CellTalkDB, EMBRACE (via LIANA), LRdb, NicheNet v2, OmniPath ligrecextra, Ramilowski 2015, connectomeDB2020, iTALK; secreted ligand; literature supported; stimulation; PMID 14610079
7. CD47 (Leukocyte surface antigen CD47): listed by CellTalkDB, EMBRACE (via LIANA), LIANA consensus, LRdb, OmniPath ligrecextra, Ramilowski 2015, iTALK; putative; PMID 32196115
8. ITGA11+ITGB1: listed by CellChatDB (via LIANA), CellChatDB v2, CellPhoneDB (via LIANA), Cellinker (via LIANA), ICELLNET (via LIANA), LIANA consensus, OmniPath ligrecextra; COLLAGEN signalling; ecm-receptor; KEGG: hsa04512; PMID 16988024, 26857815, 15147720, 21421911, 8223488
9. ITGA1+ITGB1: listed by CellChatDB (via LIANA), CellChatDB v2, CellPhoneDB (via LIANA), Cellinker (via LIANA), ICELLNET (via LIANA), LIANA consensus; COLLAGEN signalling; ecm-receptor; KEGG: hsa04512
10. ITGA10+ITGB1: listed by CellChatDB (via LIANA), CellChatDB v2, CellPhoneDB (via LIANA), ICELLNET (via LIANA), LIANA consensus, OmniPath ligrecextra; COLLAGEN signalling; ecm-receptor; KEGG: hsa04512; PMID 15147720, 21421911, 16988024, 26857815
11. ITGA2+ITGB1: listed by CellChatDB (via LIANA), CellChatDB v2, CellPhoneDB (via LIANA), ICELLNET (via LIANA), LIANA consensus, OmniPath ligrecextra; COLLAGEN signalling; ecm-receptor; KEGG: hsa04512; stimulation; PMID 16988024, 26857815, 15147720, 21421911, 12123670
12. ADGRG6 (Adhesion G protein-coupled receptor G6): listed by CellChatDB v2, CellPhoneDB v5, ConnectomeDB2025, ICELLNET v2, OmniPath ligrecextra; ADGRG signalling; cell-cell contact; Adhesion by Collagen/Integrin; adhesion-adhesion; ECM interaction: Adhesion GPCR; inferred from the human pair; PMID 31462748, 28968187, 25118328
13. ITGAV+ITGB8: listed by CellChatDB (via LIANA), CellChatDB v2, Cellinker (via LIANA), LIANA consensus, OmniPath ligrecextra; COLLAGEN signalling; ecm-receptor; KEGG: hsa04512; PMID 7542940
14. CD44 (CD44 antigen): listed by CellChatDB (via LIANA), CellChatDB v2, LIANA consensus, OmniPath ligrecextra; COLLAGEN signalling; ecm-receptor; KEGG: hsa04512; stimulation
15. GP6 (Platelet glycoprotein VI): listed by CellChatDB (via LIANA), CellChatDB v2, LIANA consensus, OmniPath ligrecextra; COLLAGEN signalling; ecm-receptor; KEGG: hsa04512; stimulation
16. ITGA3+ITGB1: listed by CellChatDB (via LIANA), CellChatDB v2, LIANA consensus, OmniPath ligrecextra; COLLAGEN signalling; ecm-receptor; KEGG: hsa04512
17. ITGA9+ITGB1: listed by CellChatDB (via LIANA), CellChatDB v2, LIANA consensus, OmniPath ligrecextra; COLLAGEN signalling; ecm-receptor; KEGG: hsa04512
18. SDC1 (Syndecan-1): listed by CellChatDB (via LIANA), CellChatDB v2, LIANA consensus, OmniPath ligrecextra; COLLAGEN signalling; ecm-receptor; KEGG: hsa04512; stimulation
19. DDR1 (Epithelial discoidin domain-containing receptor 1): listed by Cellinker (via LIANA), ConnectomeDB2025, ICELLNET v2; ECM interaction: COL; PMID 16626936, 9659900
20. SDC4 (Syndecan-4): listed by CellChatDB (via LIANA), CellChatDB v2, OmniPath ligrecextra; COLLAGEN signalling; ecm-receptor; KEGG: hsa04512; stimulation
21. DDR2 (Discoidin domain-containing receptor 2): listed by Cellinker (via LIANA), ConnectomeDB2025; inferred from the human pair; PMID 9659900
22. ITGB1+ITGA1: listed by CellPhoneDB v5, ICELLNET v2; Adhesion by Collagen/Integrin; adhesion-adhesion; ECM interaction: COL; PMID 15147720, 26857815, 16988024, 21421911
23. ITGB1+ITGA10: listed by CellPhoneDB v5, ICELLNET v2; Adhesion by Collagen/Integrin; adhesion-adhesion; ECM interaction: COL; PMID 15147720, 26857815, 16988024, 21421911
24. ITGB1+ITGA11: listed by CellPhoneDB v5, ICELLNET v2; Adhesion by Collagen/Integrin; adhesion-adhesion; ECM interaction: COL; PMID 15147720, 26857815, 16988024, 21421911
25. ITGB1+ITGA2: listed by CellPhoneDB v5, ICELLNET v2; Adhesion by Collagen/Integrin; adhesion-adhesion; ECM interaction: COL; PMID 15147720, 26857815, 16988024, 21421911
26. ITGA10 (Integrin alpha-10): listed by NicheNet v2
27. ITGA11 (Integrin alpha-11): listed by NicheNet v2
28. MAG (Myelin-associated glycoprotein): listed by NicheNet v1; predicted
29. NCAM1 (Neural cell adhesion molecule 1): listed by NicheNet v1; predicted

Ligand: COL4A1
Protein name: Collagen alpha-1(IV) chain